Glycogen biosynthesis in Burkholderia pseudomallei (strain 668)

Class: Glycan biosynthesis

Member: 1,4-alpha-glucan branching enzyme GlgB, gene glgB (BURPS668_1543), UniProt A3N8B3, EC 2.4.1.18
  Transfers a segment of a (1->4)-alpha-D-glucan chain to a primary hydroxy group in a similar glucan chain.
  Evidence for the pathway: by sequence model
